Organism: Chelativorans sp. (strain BNC1)

Sub-pathway: D-glyceraldehyde 3-phosphate and beta-D-fructose 6-phosphate from D-ribose 5-phosphate and D-xylulose 5-phosphate (non-oxidative stage)
Step 2 of 3: Transaldolase, gene tal (Meso_3212), UniProt Q11DE1, EC 2.2.1.2
  D-sedoheptulose 7-phosphate + D-glyceraldehyde 3-phosphate = D-erythrose 4-phosphate + beta-D-fructose 6-phosphate [RHEA:17053]
  Location: Cytoplasm
  Evidence for the pathway: by sequence model

Pathway: pentose phosphate pathway (carbohydrate degradation) in Chelativorans sp. (strain BNC1).
